Pathway: IMP biosynthesis via de novo pathway
Organism: Ectopseudomonas mendocina (strain ymp) (Pseudomonas mendocina)

Class: Purine metabolism

Sub-pathway: 5-amino-1-(5-phospho-D-ribosyl)imidazole from N(2)-formyl-N(1)-(5-phospho-D-ribosyl)glycinamide
Step 2 of 2: Phosphoribosylformylglycinamidine cyclo-ligase, gene purM (Pmen_2996), UniProt A4XWN5, EC 6.3.3.1
  2-formamido-N(1)-(5-O-phospho-beta-D-ribosyl)acetamidine + ATP = 5-amino-1-(5-phospho-beta-D-ribosyl)imidazole + ADP + phosphate + H(+) [RHEA:23032]
  Location: Cytoplasm
  Evidence for the pathway: by sequence model

Sub-pathway: 5-formamido-1-(5-phospho-D-ribosyl)imidazole-4-carboxamide from 5-amino-1-(5-phospho-D-ribosyl)imidazole-4-carboxamide (10-formyl THF route)
Step 1 of 1: Bifunctional purine biosynthesis protein PurH, gene purH (Pmen_0708), UniProt A4XQ60, EC 2.1.2.3, 3.5.4.10
  (6R)-10-formyltetrahydrofolate + 5-amino-1-(5-phospho-beta-D-ribosyl)imidazole-4-carboxamide = 5-formamido-1-(5-phospho-D-ribosyl)imidazole-4-carboxamide + (6S)-5,6,7,8-tetrahydrofolate [RHEA:22192]
  IMP + H2O = 5-formamido-1-(5-phospho-D-ribosyl)imidazole-4-carboxamide [RHEA:18445]
  Evidence for the pathway: by sequence model

Sub-pathway: IMP from 5-formamido-1-(5-phospho-D-ribosyl)imidazole-4-carboxamide
Step 1 of 1: Bifunctional purine biosynthesis protein PurH, gene purH (Pmen_0708), UniProt A4XQ60, EC 2.1.2.3, 3.5.4.10
  (6R)-10-formyltetrahydrofolate + 5-amino-1-(5-phospho-beta-D-ribosyl)imidazole-4-carboxamide = 5-formamido-1-(5-phospho-D-ribosyl)imidazole-4-carboxamide + (6S)-5,6,7,8-tetrahydrofolate [RHEA:22192]
  IMP + H2O = 5-formamido-1-(5-phospho-D-ribosyl)imidazole-4-carboxamide [RHEA:18445]
  Evidence for the pathway: by sequence model
